chinenoside V
Sus scrofa, Comparative Toxicogenomics Database, MeSH C103062

Effects on cell and tissue processes:
- [deoxynivalenol affects regulation of cellular metabolic process] which results in decreased abundance of chinenoside V, in Intestinal Mucosa, Cell Line (PMID 35307453)
